Pathway figure: Early Changes in [18F]FDG Uptake as a Readout for PI3K/Akt/mTOR Targeted Drugs in HER-2-Positive Cancer Xenografts
Paper: Early Changes in [18F]FDG Uptake as a Readout for PI3K/Akt/mTOR Targeted Drugs in HER-2-Positive Cancer Xenografts. Yanina Dockx, et al. Mol Imaging. 2021;2021:5594514. PMC8169268, F1
Possible Homo sapiens genes, matched automatically to the figure's text: ERBB2, PIK3R1, PIK3R2, ARHGEF7, CBFA2T2, PPP1R13B, PPP1R12C, CUX1, SART3, PIK3CA, PIK3CB, PIK3CD, PIK3CG, PIK3R3, PIK3R4, PIK3R5, PIK3R6, MTOR, TAS2R63P

Caption: Schematic overview of the regulation of glucose metabolism by the PI3K/Akt/mTOR pathway. The PI3K pathway is initiated when a growth factor like HER-2 binds its receptor. PI3K then catalyzes the phosphorylation of phosphatidylinositol biphosphatase (PIP2) to phosphatidylinositol triphosphatase (PIP3). PIP3 recruits and activates Akt. Thereafter, phosphorylated Akt stimulates mTOR. In the cell, Akt stimulates HK; as a consequence, glucose and [18F]FDG are phosphorylated at a higher rate. mTOR has an effect on the glucose metabolism through upregulation of the expression of GLUT1. Trastuzumab is an anti-HER-2 humanized monoclonal antibody. PIK90 is a PI3K inhibitor and everolimus is an mTOR inhibitor.
